# ZDHHC20
Organism: Homo sapiens
Identifier: Q5W0Z9
Protein name: Palmitoyltransferase ZDHHC20

Regulation collected from pathway and interaction resources:
1. ATM (Serine-protein kinase ATM) acts on ZDHHC20 [SPIKE; PMID 17525332]
2. FOXP3 (Forkhead box protein P3) regulates transcription of ZDHHC20 [HTRIdb; PMID 20554955]

Intercellular roles and location: intracellular, plasma membrane, transmembrane